blood vessel lumenization enabled by sytl2, Drer
Organism: Danio rerio
Type: Gene Ontology causal activity model

Activities in causal order:
1. activity of sytl2a [mutant phenotype: PMID 33853352]
   occurs in: blood vessel endothelial cell [PMID 33853352]
   is causally upstream of or within step 3 (blood vessel lumenization) [genetic interaction, mutant phenotype: PMID 33853352]

2. activity of sytl2b [mutant phenotype: PMID 33853352]
   occurs in: blood vessel endothelial cell [PMID 33853352]
   is causally upstream of or within step 3 (blood vessel lumenization) [genetic interaction, mutant phenotype: PMID 33853352]

3. blood vessel lumenization
   occurs in: intersegmental vessel [PMID 33853352]

Gene products: sytl2a, sytl2b